MCCB, methylcrotonoyl-CoA carboxylase beta chain (Arabidopsis thaliana)
============================================================

Lipid-related gene in the LIPID MAPS Proteome Database (LMP010617). Gene ID 829549. UniProt Q9LDD8.

Synonyms: 3-methylcrotonyl-CoA carboxylase; 3-METHYLCROTONYL-COA CARBOXYLASE; F28A23.210; F28A23_210; MCCB
Alternate names: methylcrotonoyl-CoA carboxylase beta chain
EC Number: 6.4.1.4
Summary: MCC-B is involved in leucine degradation in mitochondria. The active protein is a dimer of MCC-A and MCC-B. MCC-A is biotinylated whereas MCC-B is not.
Catalytic Activity: ATP + 3-methylcrotonoyl-CoA + HCO(3)(-) = ADP + phosphate + 3-methylglutaconyl-CoA.
Function: Carboxyltransferase subunit of the 3-methylcrotonyl-CoA carboxylase, an enzyme that catalyzes the conversion of 3- methylcrotonyl-CoA to 3-methylglutaconyl-CoA, a critical step for leucine and isovaleric acid catabolism. {ECO:0000250}.
Pathway: Amino-acid degradation; L-leucine degradation; (S)-3- hydroxy-3-methylglutaryl-CoA from 3-isovaleryl-CoA: step 2/3.
Similarity: Belongs to the AccD/PCCB family. {ECO:0000305}.
Similarity: Contains 1 carboxyltransferase domain. {ECO:0000305}.
Subcellular Location: Mitochondrion matrix.
Subunit: Probably a heterodimer composed of biotin-containing alpha subunits and beta subunits. {ECO:0000250}.
Tissue Specificity: In roots, cotyledons, leaves, flowers, ovaries, siliques and embryos.
KEGG pathways: Metabolic pathways
Reactome pathways: Biotin transport and metabolism; Branched-chain amino acid catabolism
GO function: ATP binding (IEA); cobalt ion binding (IDA); methylcrotonoyl-CoA carboxylase activity (IEA); zinc ion binding (IDA)
GO process: leucine catabolic process (IDA)
GO component: mitochondrion (IDA)
Domains: Acetyl-coenzyme A carboxyltransferase, C-terminal; Acetyl-coenzyme A carboxyltransferase, N-terminal; Carboxyl transferase; ClpP/crotonase-like domain